Caption: Mechanistic framework of metformin in prostate cancer progression: linking molecular actions to disease stages. Illustrates the dual mechanisms by which metformin exerts antitumour effects in prostate cancer through both direct and indirect actions. Direct effects include inhibition of oncogenic pathways, such as the SE–TF–PTGR1 axis, thereby suppressing tumour proliferation and cell-cycle progression. Indirect effects involve modulation of tumour-suppressive processes, including the restoration of mitochondrial function and redox balance, particularly in the context of tumour suppressor deficiency (e.g., NKX3.1 loss). Importantly, these mechanisms may exhibit stage-specific relevance during prostate cancer progression. In early-stage or androgen receptor (AR)-dependent disease, metformin is more likely to exert antiproliferative effects through gene regulation and metabolic modulation. In contrast, in advanced or metabolically reprogrammed tumours, its effects are more closely associated with mitochondrial stress and redox imbalance, which may contribute to reduced tumour survival and enhanced therapeutic sensitivity. Overall, this framework highlights that metformin’s antitumour effects are context-dependent and dynamically interact with both tumour-intrinsic pathways and disease progression stages
Paper: Metformin in prostate cancer: a context-dependent antitumour strategy driven by metabolic vulnerability and signalling network. Lingling Yan, et al. Discov Oncol. 2026 Dec;17(NA). PMC13253901, F1
Pathway figure: Mechanistic framework of metformin in prostate cancer progression: linking molecular actions to disease stages
